Rhox6 (MGI:MGI:1202888)
Organism: Mus musculus
Type: Gene Ontology causal activity model

Annotated activities:
- Rhox6 has DNA binding [PMID 15707895]
- Rhox6 has no recorded biological process [GO_REF:0000015]
Other statements:
- Rhox6 has no recorded location [GO_REF:0000015]